Regulated entity: RNF207
Type: protein
Organism: Homo sapiens
Identifier: Q6ZRF8
Protein name: RING finger protein 207

Curated causal relations that act on it:
- Ub:E2 (complex: E2 conjugating enzyme, Ubiquitin) up-regulates the activity of RNF207 by ubiquitination.
  Evidence (PMID 34199813; Homo sapiens): The ubiquitination process is mediated sequentially by three classes of enzymes consisting of a Ub-activating enzyme E1, a Ub-conjugating enzyme E2, and a Ub ligase E3. Ub is first activated by E1 in an adenosine 5′-triphosphate (ATP)-dependent manner t